Disease: Familial myoclonus
KEGG disease H02789
Category: Nervous system disease

Myoclonus (MYOCL) is characterized by sudden, brief involuntary movements. It can be severely debilitating. Myoclonus is thought to arise from spinal, subcortical, or cortical neuronal hyperexcitability. Several underlying genetic causes of familial myoclonus have been identified.

Genes:
(MYOCL1) NOL3 (nucleolar protein 3)
(MYOCL2) SCN8A (sodium voltage-gated channel alpha subunit 8)

Pathways:
IGSF CAM signaling (hsa04517)

Networks:
IgSF CAM signaling (nt06546)

Classification:
Human diseases in ICD-11 classification > 08 Diseases of the nervous system > Movement disorders > 8A06  Myoclonic disorders
Pathway-based classification of diseases > Cellular process > nt06546  IgSF CAM signaling

Cross-references:
ICD-11: 8A06.0
OMIM: 614937 618364

References:
Russell JF et al. Familial cortical myoclonus with a mutation in NOL3. Ann Neurol 72:175-83 (2012) PMID:22926851 [MYOCL1]
Wagnon JL et al. Partial loss-of-function of sodium channel SCN8A in familial isolated myoclonus. Hum Mutat 39:965-969 (2018) PMID:29726066 [MYOCL2]
